Relations of Homo sapiens GFPT1 in KEGG, through Pathway Commons
These relations were computed from reaction records, so a cited paper may support only one of the underlying steps.

GFPT1 catalyses a step that follows the step catalysed by GGH; OPLAH.